One lipid class (a kind of N-acetyl-beta-D-galactosaminyl-(1->4)-[N-acetyl-alpha-neuraminosyl-(2->3)]-beta-D-galactosyl-(1->3)-N-acetyl-beta-D-galactosaminyl-(1->4)-beta-D-galactosyl-(1->4)-beta-D-glucosyl-(11')-ceramide(1-)), from SwissLipids.
SMILES: O[C@H]1[C@H]([C@H](O[C@H]([C@@H]1O)O[C@@H]2[C@H](O[C@@H](OC[C@@H]([C@@H](/C=C/CCCCCCCCCCCCC)O)NC(=O)*)[C@@H]([C@H]2O)O)CO)CO)O[C@H]3[C@@H]([C@H]([C@@H](O)[C@H](O3)CO)O[C@@H]4O[C@@H]([C@@H]([C@@H]([C@H]4O)O[C@]5(O[C@]([C@@H]([C@H](C5)O)NC(C)=O)([C@@H]([C@@H](CO)O)O)[H])C([O-])=O)O[C@H]6[C@@H]([C@H]([C@@H](O)[C@H](O6)CO)O)NC(C)=O)CO)NC(C)=O

The entry described above is Ganglioside GalNAc-GM1b(d18:1(4E)).